Nfe2l3 (nuclear factor, erythroid derived 2, like 3)
Mus musculus, TRRUST v2

Content: regulatory links found by sentence-based text mining and checked by hand

Targets, direction not stated (1):
- Pla2g7 (phospholipase A2, group VII (platelet-activating factor acetylhydrolase, plasma)): PMID 22247257
